Organism: Clostridium tetani (strain Massachusetts / E88)

Member: Beta-ketoacyl-[acyl-carrier-protein] synthase III, gene fabH (CTC_00127), UniProt Q899P3, EC 2.3.1.180
  malonyl-[ACP] + acetyl-CoA + H(+) = 3-oxobutanoyl-[ACP] + CO2 + CoA [RHEA:12080]
  Location: Cytoplasm
  Function: Catalyzes the condensation reaction of fatty acid synthesis by the addition to an acyl acceptor of two carbons from malonyl-ACP. Catalyzes the first condensation reaction which initiates fatty acid synthesis and may therefore play a role in governing the total rate of fatty acid production. Possesses both acetoacetyl-ACP synthase and acetyl transacylase activities. Its substrate specificity determines the biosynthesis of branched-chain and/or straight-chain of fatty acids.
  Evidence for the pathway: by sequence model

Pathway: fatty acid biosynthesis (lipid metabolism) in Clostridium tetani (strain Massachusetts / E88).
